Organism: Homo sapiens
Source: UniProt family, family

Members (2):
- TRPM6, TRPM7

Category: Protein kinase superfamily, Alpha-type protein kinase family, ALPK subfamily; Transient receptor (TC 1.A.4)